trim2a (ZFIN:ZDB-GENE-050327-99)
GO-CAM causal activity model. Organism: Danio rerio.

Annotated activities:
- trim2a acts causally upstream of or within primitive hemopoiesis [PMID 23072875]
- trim2a acts causally upstream of or within myeloid cell differentiation [PMID 23072875]